GZMB: pathway-derived functional interactions
Reactome functional interaction network. Organism: Homo sapiens.

GZMB acts on [activation, catalysis] BID.
GZMB acts on [activation] CASP10, CASP3, CASP7.
GZMB acts on [catalysis] GSDME.
GZMB acts on and is inhibited (-) by [activation, inhibition] BIRC2, BIRC3, XIAP.
GZMB is acted on by [activation] PRF1.
GZMB is acted on by [expression control] ETS1.